Pathway: 3-deoxy-D-manno-octulosonate biosynthesis
Organism: Salmonella choleraesuis (strain SC-B67)

Class: Carbohydrate biosynthesis

Sub-pathway: 3-deoxy-D-manno-octulosonate from D-ribulose 5-phosphate
Step 2 of 3: 2-dehydro-3-deoxyphosphooctonate aldolase, gene kdsA (SCH_1766), UniProt Q57NN9, EC 2.5.1.55
  D-arabinose 5-phosphate + phosphoenolpyruvate + H2O = 3-deoxy-alpha-D-manno-2-octulosonate-8-phosphate + phosphate [RHEA:14053]
  Location: Cytoplasm
  Evidence for the pathway: by sequence model
